methylbromfenvinphos
Rattus norvegicus, Comparative Toxicogenomics Database, MeSH C006037

Methylbromfenvinphos results in decreased activity of protein:
- Ache (PMID 7234437)
